AL-8810
Type: synthetic organic

Targets:
- FP receptor [Ptgfr] (agonist, partial agonist; pEC50 6.7; mouse; partial agonist relative to fluprostenol; PMID 10454504)
- FP receptor [Ptgfr] (agonist, partial agonist; pEC50 6.7; rat; partial agonist relative to fluprostenol; PMID 10454504)
- FP receptor [Ptgfr] (antagonist, selective; pA2 6.7; rat; PMID 29679483)
- FP receptor [Ptgfr] (antagonist, selective; pKi 6.4-6.6; rat; PMID 29679483)